Pathway: phosphatidylethanolamine biosynthesis
Organism: Gluconobacter oxydans (strain 621H) (Gluconobacter suboxydans)

Class: Phospholipid metabolism

Sub-pathway: phosphatidylethanolamine from CDP-diacylglycerol
Step 2 of 2: Phosphatidylserine decarboxylase proenzyme, gene psd (GOX0282), UniProt Q5FU81, EC 4.1.1.65
  a 1,2-diacyl-sn-glycero-3-phospho-L-serine + H(+) = a 1,2-diacyl-sn-glycero-3-phosphoethanolamine + CO2 [RHEA:20828]
  Cofactors: pyruvate
  Location: Cell membrane; Peripheral membrane protein
  Evidence for the pathway: by sequence model
